Review on the Molecular Mechanisms of Action of Natural Products in Preventing Bone Diseases
A Review on the Molecular Mechanisms of Action of Natural Products in Preventing Bone Diseases. Innocent U. Okagu, et al. Int J Mol Sci. 2022 Aug;23(15):8468. PMC9368769, F4

Summary of signaling pathways through which natural products exert their osteoprotective properties, in addition to the Keap-1/Nrf2 signaling pathway. OPG—osteoprotegerin; NFATc-1—nuclear factor of activated T-cells cytoplasmic 1; CaMKII—Ca2+/calmodulin (CaM)-dependent protein kinases; IFN-γ—interferon gamma; AP-1—activator protein 1; ATP6v0d2—ATPase Hþ transporting V0 subunit d2; CTR—calcitonin receptor; OSCAR—osteoclast-associated receptor; TRAF6—tumor necrosis factor (TNF) receptor-associated factor-6; TRAP—tartrate-resistant acid phosphatase; RANKL—receptor activation of NF-κB ligand; M-CSF—monocyte/macrophage colony stimulating factor; MMP-9—matrix metalloproteinase-9; CTSK—cathepsin K; PI3K—phosphoinositide 3-kinase; Akt—protein kinase-B; GSK3β—glycogen synthase kinase-3β; JNK—c-Jun N-terminal kinase; ERK—extracellular signal-regulated kinase; tumor necrosis factor alpha; NF-ĸb—nuclear factor kappa B; TNF-α—tumor necrosis factor-alpha; p38 MAPK—mitogen-activated protein kinase.

Text mining of the figure suggests these Homo sapiens genes: TRAF6, DAP, GSK3B, CTNNB1, ATP6V0D2, 100187907, CTSK, OSCAR
Text mining of the figure suggests these Mus musculus genes: Traf6, Dap, ras, Gsk3b, Ctnnb1, Atp6v0d2, Ctsk, Oscar
